# 5-Amino-5-deoxy-3-dehydroshikimate
KEGG compound C12108
Also called: AminoDHS; 5-Deoxy-5-amino-3-dehydroshikimic acid

Properties:
* Formula: C7H9NO4
* Exact mass: 171.0532
* Mol weight: 171.15

Reactions:
* AminoDHQ <=> 5-Amino-5-deoxy-3-dehydroshikimate + H2O (R06593)
* 5-Amino-5-deoxy-3-dehydroshikimate <=> 3-Amino-5-hydroxybenzoate + H2O (R06595, EC 4.2.1.144)

Pathways:
* Biosynthesis of ansamycins (map01051)
* Biosynthesis of secondary metabolites (map01110)

Cross-references:
* PubChem: 14255
* ChEBI: 29514
* NIKKAJI: J788.086C
